Relations of Homo sapiens TRK-TTT3-5 in Comparative Toxicogenomics Database, through Pathway Commons

TRK-TTT3-5 is affected by 2,3,7,8-tetrachlorodibenzodioxine [PMID 29704546]; CH-223191 [PMID 29704546].